RHEA:52896: Ni-sirohydrochlorin a,c-diamide synthase

Enzyme classification: EC 6.3.5.12, Ni-sirohydrochlorin a,c-diamide synthase
Equation: Ni-sirohydrochlorin + 2 L-glutamine + 2 ATP + 2 H2O = Ni-sirohydrochlorin a,c-diamide + 2 L-glutamate + 2 ADP + 2 phosphate + 2 H(+)
Left side:
- Ni-sirohydrochlorin [nickel-sirohydrochlorin(8−)]: CHEBI:136841; formula C42H36N4NiO16, charge -8; SMILES C[C@@]1(CC(=O)[O-])C2=CC3=[N+]4C(=Cc5c(CC(=O)[O-])c(CCC(=O)[O-])c6n5[Ni-2]45N2C(=CC2=[N+]5C(=C6)C(CCC(=O)[O-])=C2CC(=O)[O-])[C@H]1CCC(=O)[O-])[C@@](C)(CC(=O)[O-])[C@@H]3CCC(=O)[O-]
- 2 x L-glutamine [L-glutamine zwitterion]: CHEBI:58359; formula C5H10N2O3, charge 0; SMILES NC(=O)CC[C@H]([NH3+])C(=O)[O-]
- 2 x ATP [ATP(4−)]: CHEBI:30616; formula C10H12N5O13P3, charge -4; SMILES Nc1ncnc2c1ncn2[C@@H]1O[C@H](COP(=O)([O-])OP(=O)([O-])OP(=O)([O-])[O-])[C@@H](O)[C@H]1O
- 2 x H2O [water]: CHEBI:15377; formula H2O, charge 0; SMILES O
Right side:
- Ni-sirohydrochlorin a,c-diamide [nickel-sirohydrochlorin a,c-diamide(6−)]: CHEBI:136887; formula C42H40N6NiO14, charge -6; SMILES C[C@@]1(CC(N)=O)C2=CC3=[N+]4C(=Cc5c(CC(=O)[O-])c(CCC(=O)[O-])c6n5[Ni-2]45N2C(=CC2=[N+]5C(=C6)C(CCC(=O)[O-])=C2CC(=O)[O-])[C@H]1CCC(=O)[O-])[C@@](C)(CC(N)=O)[C@@H]3CCC(=O)[O-]
- 2 x L-glutamate [L-glutamate(1−)]: CHEBI:29985; formula C5H8NO4, charge -1; SMILES [NH3+][C@@H](CCC(=O)[O-])C(=O)[O-]
- 2 x ADP [ADP(3−)]: CHEBI:456216; formula C10H12N5O10P2, charge -3; SMILES Nc1ncnc2c1ncn2[C@@H]1O[C@H](COP(=O)([O-])OP(=O)([O-])[O-])[C@@H](O)[C@H]1O
- 2 x phosphate [hydrogenphosphate]: CHEBI:43474; formula HO4P, charge -2; SMILES O=P([O-])([O-])O
- 2 x H(+) [hydron]: CHEBI:15378; formula H, charge 1; SMILES [H+]
Reaction SMILES (left to right): C[C@@]1(CC(=O)[O-])C2=CC3=C(CC(=O)[O-])C(CCC(=O)[O-])=C4/C=C5/C(CCC(=O)[O-])=C(CC(=O)[O-])C6=[N+]5[Ni-2]5(N34)N3/C(=C\6)[C@@H](CCC(=O)[O-])[C@](C)(CC(=O)[O-])/C3=C/C(=[N+]25)[C@H]1CCC(=O)[O-].NC(=O)CC[C@H]([NH3+])C(=O)[O-].NC(=O)CC[C@H]([NH3+])C(=O)[O-].NC1=NC=NC2=C1N=CN2[C@@H]1O[C@H](COP(=O)([O-])OP(=O)([O-])OP(=O)([O-])[O-])[C@@H](O)[C@H]1O.NC1=NC=NC2=C1N=CN2[C@@H]1O[C@H](COP(=O)([O-])OP(=O)([O-])OP(=O)([O-])[O-])[C@@H](O)[C@H]1O.[H]O[H].[H]O[H]>>C[C@@]1(CC(N)=O)C2=CC3=C(CC(=O)[O-])C(CCC(=O)[O-])=C4/C=C5/C(CCC(=O)[O-])=C(CC(=O)[O-])C6=[N+]5[Ni-2]5(N34)N3/C(=C\6)[C@@H](CCC(=O)[O-])[C@](C)(CC(N)=O)/C3=C/C(=[N+]25)[C@H]1CCC(=O)[O-].[NH3+][C@@H](CCC(=O)[O-])C(=O)[O-].[NH3+][C@@H](CCC(=O)[O-])C(=O)[O-].NC1=NC=NC2=C1N=CN2[C@@H]1O[C@H](COP(=O)([O-])OP(=O)([O-])[O-])[C@@H](O)[C@H]1O.NC1=NC=NC2=C1N=CN2[C@@H]1O[C@H](COP(=O)([O-])OP(=O)([O-])[O-])[C@@H](O)[C@H]1O.O=P([O-])([O-])O.O=P([O-])([O-])O.[H+].[H+]
Status: approved, chemically balanced.
Cross-references: MetaCyc RXN-8060; KEGG R11627

Enzymes curated in Swiss-Prot (9 proteins, 9 organisms):
- Methanosarcina acetivorans (strain ATCC 35395 / DSM 2834 / JCM 12185 / C2A): cbiA, Cobyrinate a,c-diamide synthase (Q8TK00; experimental; PMID:27846569)
- Methanosarcina barkeri (strain Fusaro / DSM 804): cbiA, Cobyrinate a,c-diamide synthase (Q46FL0; experimental; PMID:28225763)
- Methanobrevibacter smithii (strain ATCC 35061 / DSM 861 / OCM 144 / PS): cbiA, Cobyrinate a,c-diamide synthase (A5UMJ2; by sequence model)
- Methanocaldococcus jannaschii (strain ATCC 43067 / DSM 2661 / JAL-1 / JCM 10045 / NBRC 100440) (Methanococcus jannaschii): cbiA, Cobyrinate a,c-diamide synthase (Q58816; by sequence model)
- Methanococcus maripaludis (strain C5 / ATCC BAA-1333): cbiA, Cobyrinate a,c-diamide synthase (A4FW46; by sequence model)
- Methanococcus maripaludis (strain C7 / ATCC BAA-1331): cbiA, Cobyrinate a,c-diamide synthase (A6VH63; by sequence model)
- Methanococcus vannielii (strain ATCC 35089 / DSM 1224 / JCM 13029 / OCM 148 / SB): cbiA, Cobyrinate a,c-diamide synthase (A6UQC1; by sequence model)
- Methanosphaera stadtmanae (strain ATCC 43021 / DSM 3091 / JCM 11832 / MCB-3): cbiA, Cobyrinate a,c-diamide synthase (Q2NHQ3; by sequence model)
- Methanothermobacter thermautotrophicus (strain ATCC 29096 / DSM 1053 / JCM 10044 / NBRC 100330 / Delta H) (Methanobacterium thermoautotrophicum): cbiA, Cobyrinate a,c-diamide synthase (O27509; by sequence model)

Literature: PMID:27846569
